Reaction: Protoporphyrinogen IX + Menadione + Menadiol <-> Protoporphyrin (SABIO-RK)

Escherichia coli: protoporphyrinogen IX dehydrogenase (menaquinone) (EC 1.3.5.3), hemG (P0ACB4). Source: Identification of Escherichia coli HemG as a novel, menadione-dependent flavodoxin with protoporphyrinogen oxidase activity (PMID 19583219).
  Menadiol + Menadione + Protoporphyrinogen IX => Protoporphyrin; cofactor Riboflavin-5-phosphate; rate law Michaelis-Menten; recombinant; pH 8, 37 °C; Km(Menadione) 3.76e-06 M, concentration(unknown compound) 1e-07 M, concentration(Menadione) 0 to 0.0025 M, kcat 0.2812 s^-1